Protoporphyrin-IX biosynthesis in Listeria monocytogenes serotype 4b (strain CLIP80459)

Class: Porphyrin-containing compound metabolism

Sub-pathway: 5-aminolevulinate from L-glutamyl-tRNA(Glu)
Step 1 of 2: Glutamyl-tRNA reductase, gene hemA (Lm4b_01568), UniProt C1KVK4, EC 1.2.1.70
  (S)-4-amino-5-oxopentanoate + tRNA(Glu) + NADP(+) = L-glutamyl-tRNA(Glu) + NADPH + H(+) [RHEA:12344]
  Evidence for the pathway: by sequence model
Step 2 of 2: Glutamate-1-semialdehyde 2,1-aminomutase 1, gene hemL1 (Lm4b_01564), UniProt C1KVK0, EC 5.4.3.8
  (S)-4-amino-5-oxopentanoate = 5-aminolevulinate [RHEA:14265]
  Cofactors: pyridoxal 5'-phosphate
  Location: Cytoplasm
  Evidence for the pathway: by sequence model
Step 2 of 2: Glutamate-1-semialdehyde 2,1-aminomutase 2, gene hemL2 (Lm4b_01699), UniProt C1KVY4, EC 5.4.3.8
  (S)-4-amino-5-oxopentanoate = 5-aminolevulinate [RHEA:14265]
  Cofactors: pyridoxal 5'-phosphate
  Location: Cytoplasm
  Evidence for the pathway: by sequence model

Sub-pathway: coproporphyrinogen-III from 5-aminolevulinate
Step 2 of 4: Porphobilinogen deaminase, gene hemC (Lm4b_01567), UniProt C1KVK3, EC 2.5.1.61
  4 porphobilinogen + H2O = hydroxymethylbilane + 4 NH4(+) [RHEA:13185]
  Cofactors: dipyrromethane
  Function: Tetrapolymerization of the monopyrrole PBG into the hydroxymethylbilane pre-uroporphyrinogen in several discrete steps.
  Evidence for the pathway: by sequence model
Step 4 of 4: Uroporphyrinogen decarboxylase, gene hemE (Lm4b_02239), UniProt C1KXG7, EC 4.1.1.37
  uroporphyrinogen III + 4 H(+) = coproporphyrinogen III + 4 CO2 [RHEA:19865]
  Location: Cytoplasm
  Evidence for the pathway: by sequence model
